Pathway figure: Acute TBK1/IKKE Inhibition Enhances the Generation of Disease-Associated Microglia-Like Phenotype Upon Cortical Stab-Wound Injury
Paper: Acute TBK1/IKK-ε Inhibition Enhances the Generation of Disease-Associated Microglia-Like Phenotype Upon Cortical Stab-Wound Injury. Rida Rehman, et al. Front Aging Neurosci. 2021;13:684171. PMC8313992, F10
Automatic matches of the figure's words to Homo sapiens gene names (unchecked): TMEM119, CD68, TBK1, CSF1, IFNG, IL33, P2RY12, IL19

Caption: Tbk1 inhibition by Amlexanox modifiedy the microglial and immune response in cortical Stab Wound Injury (SWI) injury. (A) Blockade of Tbk1 alone by Amlexanox (AMX), in absence of additional damage, is sufficient to increase the expression of IL-17, CSF1, CSF1R, Flt3, Flt3R, and IL-13, indicating an initial baseline pro-inflammatory state; upon SWI injury, AMX administration causes the substantial expansion of reactive microglia with immunohistochemical and expression profile similar to the Disease-Associated Microglia described in neurodegenerative conditions as well as the significant increase in the infiltration by lymphocytes and monocytes/macrophages. The ultimate effect appears to be increased astrogliosis and extensive deposition of CSPG scar. (B) At least two molecular mechanisms are proposed for AMX effect on microglial phenotype: the de-repression of the RIPK1 pathway and the de-activation of the STING pathway. The concomitant upregulation of inflammatory cytokines, some of lymphocytic origin such as IL-17 and IFN-γ, is likely to contribute to the peculiar microglial phenotype.
